Kinetic measurements of one enzymatic reaction
Argemone platyceras: (RS)-norcoclaurine 6-O-methyltransferase (EC 2.1.1.128). Source: Partial Purification and Properties of S-Adenosylmethionine: (R), (S)-Norlaudanosoline-6-O-Methyltransferase from Argemone platyceras Cell Cultures (PMID 17405035).
  forward direction; tissue cell culture; pH 7.5, 35 °C; Km((R)-Norlaudanosoline) 0.0002 M, concentration((R)-Norlaudanosoline) 0 to 0.0003 M, concentration(S-Adenosyl-L-methionine) 0.0001 M
Mus musculus: (RS)-norcoclaurine 6-O-methyltransferase (EC 2.1.1.128). Source: Partial Purification and Properties of S-Adenosylmethionine: (R), (S)-Norlaudanosoline-6-O-Methyltransferase from Argemone platyceras Cell Cultures (PMID 17405035).
  forward direction; tissue liver; pH 7.5, 35 °C; Km((R)-Norlaudanosoline) 0.0022 M, concentration(S-Adenosyl-L-methionine) 0.0001 M

Reaction: S-Adenosyl-L-methionine + (R)-Norlaudanosoline <-> S-Adenosyl-L-homocysteine + 6-O-Methylnorlaudanosoline (SABIO-RK)
MetaNetX Reaction: MNXR131596